Candidate Homo sapiens genes, from OCR of the figure and alias matching: TRADD, FADD, TRAF2, BAX, BID

Caption: Tumor Necrosis Factor Receptor 1 (TNFR-1) Signalling Pathway
Paper: Salivary Tumour Necrosis Factor-α as a Biomarker in Oral Leukoplakia and Oral Squamous Cell Carcinoma. Deepthi G, et al. Asian Pac J Cancer Prev. 2019;20(7):2087-2093. PMC6745219, F2
Pathway figure: Tumor Necrosis Factor Receptor 1 (TNFR-1) Signalling Pathway
